KSHV vGPCR to GNB/G-PI3K-AKT signaling pathway
KEGG network element N00158, Homo sapiens
Type: Pathogen

## Definition
vGPCR -> GNB/G

## Steps
1) vGPCR activates GNB/G (GNB1, GNB2, GNB3, GNB4, GNB5, GNG2, GNG3, GNG4, GNG5, GNG7, GNG8, GNG10, GNG11, GNG12, GNG13, GNGT1, GNGT2).

## Perturbants
  K21667 (vGPCR)  vGPCR; KSHV G-protein coupled receptor

## Genes
  GNB1; G protein subunit beta 1 (GeneID 2782)
  GNB2; G protein subunit beta 2 (GeneID 2783)
  GNB3; G protein subunit beta 3 (GeneID 2784)
  GNB4; G protein subunit beta 4 (GeneID 59345)
  GNB5; G protein subunit beta 5 (GeneID 10681)
  GNG2; G protein subunit gamma 2 (GeneID 54331)
  GNG3; G protein subunit gamma 3 (GeneID 2785)
  GNG4; G protein subunit gamma 4 (GeneID 2786)
  GNG5; G protein subunit gamma 5 (GeneID 2787)
  GNG7; G protein subunit gamma 7 (GeneID 2788)
  GNG8; G protein subunit gamma 8 (GeneID 94235)
  GNG10; G protein subunit gamma 10 (GeneID 2790)
  GNG11; G protein subunit gamma 11 (GeneID 2791)
  GNG12; G protein subunit gamma 12 (GeneID 55970)
  GNG13; G protein subunit gamma 13 (GeneID 51764)
  GNGT1; G protein subunit gamma transducin 1 (GeneID 2792)
  GNGT2; G protein subunit gamma transducin 2 (GeneID 2793)

## Network maps
  CXCR signaling (cancer) (nt06224)
  Kaposi sarcoma-associated herpesvirus (KSHV) (nt06164)

## Pathways
  Kaposi sarcoma-associated herpesvirus infection (hsa05167)

## Diseases
  Kaposi sarcoma (H00041)

## References
  Mesri EA et al. Kaposi's sarcoma and its associated herpesvirus. Nat Rev Cancer 10:707-19 (2010) doi:10.1038/nrc2888
  Montaner S. Akt/TSC/mTOR activation by the KSHV G protein-coupled receptor: emerging insights into the molecular oncogenesis and treatment of Kaposi's sarcoma. Cell Cycle 6:438-43 (2007) doi:10.4161/cc.6.4.3843
  O'Hayre M et al. Novel insights into G protein and G protein-coupled receptor signaling in cancer. Curr Opin Cell Biol 27:126-35 (2014) doi:10.1016/j.ceb.2014.01.005
  Abere B and Schulz TF. KSHV non-structural membrane proteins involved in the activation of intracellular signaling pathways and the pathogenesis of Kaposi's sarcoma. Curr Opin Virol 20:11-19 (2016) doi:10.1016/j.coviro.2016.07.008
